Pathway figure: Mechanism of cargo recruitment during the Cvt pathway
Paper: Autophagic Processes in Yeast: Mechanism, Machinery and Regulation. Fulvio Reggiori, et al. Genetics. 2013 Jun;194(2):341-361. PMC3664846, F8

Caption: Mechanism of cargo recruitment during the Cvt pathway. Shortly after synthesis, prApe1 forms dodecamers that subsequently self-assemble in a larger oligomer that has been called the prApe1 complex. Association with the Atg19 autophagy receptor and oligomers of Ams1 (and additional cargo proteins) leads to the generation of the Cvt complex. The subsequent interaction between Atg19 and the autophagy adaptor Atg11 allows the movement of the Cvt complex within proximity of the vacuole through a mechanism that requires actin filaments and the Arp2/3 complex. This relocalization, which probably also coordinates the trafficking of Atg9-positive membranes, participates in the formation of the PAS. At this site, the interaction between Atg19 and Atg8 plays a key role in the sequestration of the Cvt complex into Cvt vesicles. One of the primary differences between selective and nonselective macroautophagy is that the sequestering vesicles of the former exclude bulk cytoplasm and contain primarily the targeted cargo. The electron micrographs depict the electron dense Cvt complex detected with antiserum to Ape1 (left) and a phagophore sequestering a Cvt complex marked with an antibody that detects GFP–Atg8 (right). The electron micrographs in this figure were modified from data previously published in and are reproduced by permission of the American Society for Cell Biology, copyright 2010.
